Equation: adenosine(9) in tRNA + S-adenosyl-L-methionine = N(1)-methyladenosine(9) in tRNA + S-adenosyl-L-homocysteine + H(+)
Participants:
- adenosine(9) in tRNA: GENERIC:10363; reactive part AMP residue (CHEBI:74411, position 9)
- S-adenosyl-L-methionine [S-adenosyl-L-methionine zwitterion]: CHEBI:59789; formula C15H23N6O5S, charge 1; SMILES C[S+](CC[C@H]([NH3+])C(=O)[O-])C[C@H]1O[C@@H](n2cnc3c(N)ncnc32)[C@H](O)[C@@H]1O
- N(1)-methyladenosine(9) in tRNA: GENERIC:10364; reactive part N(1)-methyladenosine 5'-phosphate residue (CHEBI:74491, position 9)
- S-adenosyl-L-homocysteine [S-adenosyl-L-homocysteine zwitterion]: CHEBI:57856; formula C14H20N6O5S, charge 0; SMILES Nc1ncnc2c1ncn2[C@@H]1O[C@H](CSCC[C@H]([NH3+])C(=O)[O-])[C@@H](O)[C@H]1O
- H(+) [hydron]: CHEBI:15378; formula H, charge 1; SMILES [H+]
Reaction SMILES (left to right): *O[C@H]1[C@@H](O)[C@H](N2C=NC3=C2N=CN=C3N)O[C@@H]1COP(*)(=O)[O-].C[S+](CC[C@H]([NH3+])C(=O)[O-])C[C@H]1O[C@@H](N2C=NC3=C2N=CN=C3N)[C@H](O)[C@@H]1O>>*O[C@H]1[C@@H](O)[C@H](N2C=NC3=C2N=CN(C)C3=N)O[C@@H]1COP(*)(=O)[O-].NC1=NC=NC2=C1N=CN2[C@@H]1O[C@H](CSCC[C@H]([NH3+])C(=O)[O-])[C@@H](O)[C@H]1O.[H+]
Status: approved, chemically balanced.
Specific form of: an adenosine in tRNA + S-adenosyl-L-methionine = an N(1)-methyladenosine in tRNA + S-adenosyl-L-homocysteine + H(+) (RHEA:49132)

Enzymes curated in Swiss-Prot (7 proteins, 7 organisms):
- Homo sapiens (Human): TRMT10C (Q7L0Y3; experimental; PMID:23042678)
- Sulfolobus acidocaldarius (strain ATCC 33909 / DSM 639 / JCM 8929 / NBRC 15157 / NCIMB 11770): Saci_1677 (Q4J894; experimental; PMID:20525789)
- Thermococcus kodakarensis (strain ATCC BAA-918 / JCM 12380 / KOD1) (Pyrococcus kodakaraensis (strain KOD1)): TK0422 (Q5JD38; experimental; PMID:20525789)
- Bos taurus (Bovine): TRMT10C (Q2KI45; by similarity)
- Mus musculus (Mouse): Trmt10c (Q3UFY8; by similarity)
- Rattus norvegicus (Rat): Trmt10c (Q5U2R4; by similarity)
- Xenopus tropicalis (Western clawed frog) (Silurana tropicalis): trmt10c (A4IHS0; by similarity)

Literature: PMID:20525789

Enzyme classification: EC 2.1.1.218, tRNA (adenine(9)-N(1))-methyltransferase
Gene Ontology function: GO:0160106 tRNA (adenine(9)-N1)-methyltransferase activity
Cross-references: MetaCyc RXN-12471
Rhea entry RHEA:43148.
